Carnitine shuttle

Organism: Homo sapiens
Source: Reactome R-HSA-200425; GO: carnitine shuttle (GO:0006853)

Parent pathway: Fatty acid metabolism

The mitochondrial carnitine system catalyzes the transport of long-chain fatty acids into the mitochondrial matrix where they undergo beta oxidation. This transport system consists of the malonyl-CoA sensitive carnitine palmitoyltransferase I (CPT-I) localized in the mitochondrial outer membrane, the carnitine:acylcarnitine translocase, an integral inner membrane protein, and carnitine palmitoyltransferase II localized on the matrix side of the inner membrane. (Kerner & Hoppel, 2000; Ramsay et al. 2001). Additional reactions annotated here enable the uptake of carnitine and the regulation of fatty acid biosynthesis at the level of ACACA and ACACB to minimize simultaeous mitochondrial catabolism and cytosolic biosynthesis of long-chain fatty acids.
Evidence (PubMed): 10856709, 11257506

Steps, following the curated links (steps without a link are placed after those that make their inputs):

1. (R)-carnitine(out) + Na(+)(out) = (R)-carnitine(in) + Na(+)(in)
OCTN2 (organic cation transporter novel 2, encoded by the SLC22A5 gene) mediates the sodium-dependent transport of CAR (carnitine) from the extracellular space into the cytosol.
While humans are capable of synthesizing carnitine de novo, the enzyme that catalyzes the last reaction of the biosynthetic pathway is found only in liver and kidney cells, and at very low levels in brain cells. Other tissues that require carnitine, such as muscle, are dependent on transport systems that mediate its export from the liver and uptake by other tissues (Kerner & Hoppel 1998). The specific transport systems responsible for liver export have been characterized biochemically in model organisms but specific transport proteins have not yet been identified. OCTN2 is the major transporter responsible for carnitine uptake in extrahepatic tissues, as demonstrated both by the biochemical characterization of overexpressed recombinant human protein (Tamai et al. 1998) and by the appearance of symptoms of carnitine deficiency in humans lacking a functional SLC22A5 gene (Seth et al. 1999; reviewed by Longo et al. 2016).
Na+ [extracellular region] + CAR [extracellular region] -> CAR [cytosol] + Na+ [cytosol]
Catalyst: SLC22A5 [plasma membrane], carnitine transmembrane transporter activity
Where:
  CAR = (R)-carnitine
Evidence (PubMed): 9706223, 10559218, 9685390, 26828774
Follows, from another pathway: carnitine [cytosol] -> carnitine [extracellular] (in Carnitine synthesis)
Next: step 2

2. (R)-carnitine(in) = (R)-carnitine(out)
CAR (carnitine) diffuses across the mitochondrial outer membrane from the cytosol to the mitochondrial intermembrane space, presumably via porin channels in the outer membrane (Bay & Court 2002).
CAR [cytosol] -> CAR [mitochondrial intermembrane space]
Evidence (PubMed): 12440696
Next: step 4, step 3

3. CPT1B transfers PALM to CAR
Carnitine palmitoyl transferase 1B (CPT1B) associated with the inner mitochondrial membrane, catalyzes the reaction of palmitoyl-CoA (PALM-CoA) from the cytosol with carnitine (CAR) in the mitochondrial intermembrane space to form palmitoylcarnitine (L-PCARN) and CoA-SH. Three CPT1 isoforms exist; CPT1A, B and C. In the body, CPT1A is most abundant in liver while CPT1B is abundant in muscle. CPT1C is mainly expressed in neurons and localises to the ER and not to the mitochondria. It has little or no enzymatic activity in fatty acid oxidation. Both CPT1A and CPT1B are inhibited by malonyl-CoA (Morillas et al. 2002, 2004; Zammit et al. 2001; Zhu et al. 1997).
PALM-CoA [cytosol] + CAR [mitochondrial intermembrane space] -> CoA-SH [cytosol] + L-PCAR [mitochondrial intermembrane space]
Catalyst: CPT1B [mitochondrial outer membrane], carnitine O-palmitoyltransferase activity (EC 2.3.1.21)
Inhibited by: Mal-CoA [cytosol]
Where:
  PALM-CoA = palmitoyl-CoA(4-)
  CoA-SH = coenzyme A(4-)
  L-PCAR = O-palmitoyl-L-carnitine
  Mal-CoA = malonyl-CoA(5-)
Evidence (PubMed): 9344464
Follows, from another pathway: a long-chain fatty acid + ATP + CoA => a long-chain fatty acyl-CoA + AMP + diphosphate (in Intracellular metabolism of fatty acids regulates insulin secretion); FABP5 dissociates from RXRA:PPARD:atRA (in Signaling by Retinoic Acid)
Next: step 5

4. CPT1A transfers PALM to CAR
Carnitine palmitoyl transferase 1A (CPT1A) associated with the inner mitochondrial membrane, catalyzes the reaction of palmitoyl-CoA (PALM-CoA) from the cytosol with carnitine (CAR) in the mitochondrial intermembrane space to form palmitoylcarnitine (L-PCARN) and CoA-SH. Three CPT1 isoforms exist; CPT1A, B and C. In the body, CPT1A is most abundant in liver while CPT1B is abundant in muscle. CPT1C is mainly expressed in neurons and localises to the ER and not to the mitochondria. It has little or no enzymatic activity in fatty acid oxidation. Both CPT1A and CPT1B are inhibited by malonyl-CoA (Morillas et al. 2002, 2004; Zammit et al. 2001; Zhu et al. 1997). Mutations in CPT1A are associated with defects in fatty acid metabolism and fasting intolerance, consistent with the role assigned to CPT1 from studies in vitro and in animal models (IJlst et al. 1998; Gobin et al. 2003).
In the nucleus, cellular retinoic acid-binding protein 1 or 2 (CRABP1 or 2), bound to all-trans-retinoic acid (atRA), directly binds to the heterodimeric complex of retinoic acid receptor alpha RXRA) and peroxisome proliferator-activated receptor delta (PPARD). When bound to PPARD, atRA can significantly increase the expression of proteins involved in fatty acid oxidation such as CPT1A via its induction of PPARD (Amengual et al. 2012).
PALM-CoA [cytosol] + CAR [mitochondrial intermembrane space] -> CoA-SH [cytosol] + L-PCAR [mitochondrial intermembrane space]
Catalyst: CPT1A [mitochondrial outer membrane], carnitine O-palmitoyltransferase activity (EC 2.3.1.21)
Activators (+): RXRA:PPARD:atRA [nucleoplasm]
Inhibited by: Mal-CoA [cytosol]
Where:
  RXRA:PPARD:atRA = complex of RXRA:PPARD, atRA
  RXRA:PPARD = complex of PPARD, RXRA
  atRA = all-trans-retinoic acid
Evidence (PubMed): 14517221, 11356169, 22871568, 14711372, 9344464, 9691089, 11790793
Follows, from another pathway: a long-chain fatty acid + ATP + CoA => a long-chain fatty acyl-CoA + AMP + diphosphate (in Intracellular metabolism of fatty acids regulates insulin secretion); FABP5 dissociates from RXRA:PPARD:atRA (in Signaling by Retinoic Acid)
Next: step 5

5. Exchange of acylcarnitine and carnitine across the inner mitochondrial membrane
The carnitine-acylcarnitine transporter (SLC25A20 / CACT), embedded in the inner mitochondrial membrane, mediates the exchange of palmitoyl-carnitine (and other acylcarnitine esters) and carnitine across the inner mitochondrial membrane (Huizing et al., 1997).
Acyl-CAR [mitochondrial intermembrane space] + CAR [mitochondrial matrix] -> Acyl-CAR [mitochondrial matrix] + CAR [mitochondrial intermembrane space]
Catalyst: SLC25A20 [mitochondrial inner membrane], carnitine:O-acyl-L-carnitine antiporter activity
Where:
  Acyl-CAR = any of L-PCAR, ACAR, C12-CAR
  ACAR = O-acetyl-L-carnitine
  C12-CAR = O-lauroyl-L-carnitine
Evidence (PubMed): 9399886
Next: step 6

6. CPT2 converts acylcarnitine to acyl-CoA
CPT2, associated with the inner mitochondrial membrane, catalyzes the reaction of C8-C18 acylcarnitines and CoASH to form acyl-CoA and carnitine (Verderio et al. 1995; Violante et al. 2010).
acylcarnitines + CoA -> C8-C18 Acyl-CoA + CAR
Location: mitochondrial matrix
Catalyst: CPT2 [mitochondrial inner membrane], carnitine O-acyltransferase activity (EC 2.3.1)
Where:
  acylcarnitines = any of C12-CAR, L-PCARN
  L-PCARN = O-palmitoyl-L-carnitine
  CoA = coenzyme A(4-)
  C8-C18 Acyl-CoA = any of PalmCoA, LAU-CoA
  PalmCoA = palmitoyl-CoA(4-)
  LAU-CoA = lauroyl-CoA(4-)
Evidence (PubMed): 20538056, 7711730
Leads on, in another pathway, to: Beta oxidation of palmitoyl-CoA to myristoyl-CoA

7. SLC25A20 exports excess acyl-CAR
Mitochondrial carnitine/acylcarnitine carrier protein (SLC25A20, CACT) exports excess acylcarnitines out of mitochondria. This reversed process is possible because the transport mechanism is completely dependent on the concentration gradient of substrates (Schaefer et al., 1997; Ventura et al., 1998).
Acyl-CAR [mitochondrial matrix] + CAR [mitochondrial intermembrane space] -> Acyl-CAR [mitochondrial intermembrane space] + CAR [mitochondrial matrix]
Catalyst: SLC25A20 [mitochondrial inner membrane], carnitine:O-acyl-L-carnitine antiporter activity
Evidence (PubMed): 9048718, 9654057

8. MID1IP1 binds THRSP
Mid1-interacting protein 1 (MID1IP1, aka MIG12, SPOT14R, S14R) plays a role in the regulation of lipogenesis in the liver. It is rapidly upregulated by processes that induce lipogenesis (enhanced glucose metabolism, thyroid hormone administration) (Tsatsos et al. 2008). MID1IP1 forms a heterodimer with thyroid hormone-inducible hepatic protein (THRSP, aka SPOT14, S14), proposed to play the same role in lipogenesis as MID1IP1 (Aipoalani et al. 2010). This complex can polymerize acetyl-CoA carboxylases 1 and 2 (ACACA and B), the first committed enzymes in fatty acid (FA) synthesis. Polymerization enhances ACACA and ACACB enzyme activities (Kim et al. 2010, Park et al. 2013).
THRSP + MID1IP1 -> MID1IP1:THRSP
Location: cytosol
Catalyst: THRSP, molecular function activator activity
Where:
  MID1IP1:THRSP = complex of THRSP, MID1IP1
Evidence (PubMed): 20233797, 18556348, 24277613

9. Btn-ACACB:2Mn2+ polymer carboxylates Ac-CoA to form Mal-CoA
Mitochondrial acetyl-CoA carboxylase 2 (ACACB, ACC2) (Kim et al. 2007) catalyses the reaction of bicarbonate, ATP, and acetyl-CoA to form malonyl-CoA, ADP, and orthophosphate. The reaction is positively regulated by citrate. ACACB uses biotin (Btn) and two Mn2+ ions per subunit as cofactors and its activity is increased by polymerization (Kim et al. 2010, Ingaramo & Beckett 2012). ACACB is located on the outer mitochondrial membrane and is involved in the regulation of mitochondrial fatty acid oxidation through the inhibition of carnitine palmitoyltransferase 1 by its product malonyl-CoA (Abu-Elheiga et al. 2000).
Mid1-interacting protein 1 (MID1IP1, aka MIG12, SPOT14R, S14R) plays a role in the regulation of lipogenesis in the liver. It is rapidly upregulated by processes that induce lipogenesis (enhanced glucose metabolism, thyroid hormone administration) (Tsatsos et al. 2008). MID1IP1 forms a heterodimer with thyroid hormone-inducible hepatic protein (THRSP, aka SPOT14, S14), proposed to play the same role in lipogenesis as MID1IP1 (Aipoalani et al. 2010). This complex can polymerize acetyl-CoA carboxylases 1 and 2 (ACACA and B), the first committed enzymes in fatty acid (FA) synthesis. Polymerization enhances ACACA and ACACB enzyme activities (Kim et al. 2010).
Ac-CoA + HCO3- + ATP -> Mal-CoA + ADP + Pi + H+
Location: cytosol
Catalyst: Btn-ACACB:2Mn2+ polymer [mitochondrial outer membrane], acetyl-CoA carboxylase activity (active unit: Btn-ACACB) (EC 6.4.1.2)
Activators (+): MID1IP1:THRSP | Citrate
Where:
  Ac-CoA = acetyl-CoA(4-)
  HCO3- = hydrogencarbonate
Evidence (PubMed): 20233797, 18556348, 10677481, 24277613, 17223360, 22123817, 20457939
Follows, from another pathway: ACLY tetramer transforms CIT to Ac-CoA (in Fatty acyl-CoA biosynthesis); Transcriptional activation of ACACB by ChREBP:MLX (in ChREBP activates metabolic gene expression)

10. Formation of Malonyl-CoA from Acetyl-CoA
Cytosolic acetyl-CoA carboxylase 1 (ACACA) catalyzes the reaction of bicarbonate, ATP, and acetyl-CoA to form malonyl-CoA, ADP, and orthophosphate. The reaction is positively regulated by citrate. The human ACACA cDNA has been cloned (Abu-Elheiga et al. 1995) and the biochemical properties of the human enzyme have recently been described (Cheng et al. 2007; Locke et al. 2008). Four ACACA isoforms generated by alternative splicing have been identified as mRNAs - the protein product of the first has been characterized experimentally. ACACA uses biotin (Btn) and two Mn2+ ions per subunit as cofactors and its activity is increased by polymerization (Kim et al. 2010, Ingaramo & Beckett 2012). Cytosolic ACACA is thought to maintain regulation of fatty acid synthesis in all tissues but especially lipogenic tissues such as adipose tissue and lactating mammary glands.
Mid1-interacting protein 1 (MID1IP1, aka MIG12, SPOT14R, S14R) plays a role in the regulation of lipogenesis in the liver. It is rapidly upregulated by processes that induce lipogenesis (enhanced glucose metabolism, thyroid hormone administration) (Tsatsos et al. 2008). MID1IP1 forms a heterodimer with thyroid hormone-inducible hepatic protein (THRSP, aka SPOT14, S14), proposed to play the same role in lipogenesis as MID1IP1 (Aipoalani et al. 2010). This complex can polymerizes in fatty acid (FA) synthesis. Polymerization enhances ACACA and ACACB enzyme activities (Kim et al. 2010).
Ac-CoA + HCO3- + ATP -> Mal-CoA + ADP + Pi + H+
Location: cytosol
Catalyst: Btn-ACACA:2Mn2+ polymer, acetyl-CoA carboxylase activity (active unit: Btn-ACACA) (EC 6.4.1.2)
Activators (+): MID1IP1:THRSP | Citrate
Evidence (PubMed): 20233797, 18556348, 10677481, 9099716, 24277613, 17223360, 22123817, 20457939
Follows, from another pathway: ACLY tetramer transforms CIT to Ac-CoA (in Fatty acyl-CoA biosynthesis); Transcriptional activation of ACACA by ChREBP:MLX (in ChREBP activates metabolic gene expression)

11. pAMPK inactivates ACACB, inhibiting malonyl-CoA synthesis
Acetyl-CoA carboxylase 2 (ACACB, ACC2) is involved in the regulation of mitochondrial fatty acid oxidation through the inhibition of carnitine palmitoyltransferase 1 by its product malonyl-CoA. Phosphorylated AMPK inactivates ACACB in muscle cells by phosphorylation. This results in decreased levels of malonyl CoA, contributing to the homeostasis of mitochondrial beta oxidation (Ruderman & Prentki 2004).
Btn-ACACB:2Mn2+ polymer [mitochondrial outer membrane] + ATP [cytosol] -> ADP [cytosol] + Btn-p-S222-ACACB:2Mn2+ polymer [mitochondrial outer membrane] + H+ [cytosol]
Catalyst: AMPK heterotrimer (active) [cytosol], AMP-activated protein kinase activity (active unit: p-T172-PRKAA2) (EC 2.7.11.1)
Where:
  AMPK heterotrimer (active) = complex of PRKAG2, p-T172-PRKAA2, PRKAB2
  p-T172-PRKAA2: with O-phospho-L-threonine at 172
Evidence (PubMed): 15060529
Follows, from another pathway: Activation of cytosolic AMPK by phosphorylation (in Energy dependent regulation of mTOR by LKB1-AMPK); Phosphorylated AMPK binds AMP (in Energy dependent regulation of mTOR by LKB1-AMPK)

Members (12): CPT1A, CPT1B, CPT2, MID1IP1, PPARD, PRKAA2, PRKAB2, PRKAG2, RXRA, SLC22A5, SLC25A20, THRSP